MNXR171299: reaction in the MetaNetX namespace

Reaction: (9S,10R)-epoxy-octadecanoate (MNXM1369149) + H(+) (MNXM1) + 1-octadecanoyl-sn-glycero-3-phosphoserine (MNXM78757) = 1-octadecanoyl-2-(9,10-epoxyoctadecanoyl)-sn-glycero-3-phospho-L-serine (MNXM746955) + H2O (WATER)
Mass and charge balanced.
Compounds:
- (9S,10R)-epoxy-octadecanoate (MNXM1369149; chebi:137461), C18H33O3, charge -1, SMILES CCCCCCCC[C@H]1O[C@H]1CCCCCCCC(=O)[O-]
- H(+) (MNXM1; mnx:PROTON), H, charge 1, SMILES [H+]
- 1-octadecanoyl-sn-glycero-3-phosphoserine (MNXM78757; chebi:84467), C24H47NO9P, charge -1, SMILES CCCCCCCCCCCCCCCCCC(=O)OC[C@@H](O)COP(=O)([O-])OC[C@H]([NH3+])C(=O)[O-]
- 1-octadecanoyl-2-(9,10-epoxyoctadecanoyl)-sn-glycero-3-phospho-L-serine (MNXM746955; chebi:143087), C42H79NO11P, charge -1, SMILES CCCCCCCCCCCCCCCCCC(=O)OC[C@H](COP(=O)([O-])OC[C@H]([NH3+])C(=O)[O-])OC(=O)CCCCCCCC1OC1CCCCCCCC
- H2O (WATER; mnx:WATER), H2O, charge 0, SMILES [H]O[H]

The same reaction in each source database:
- Rhea 59364: 1-octadecanoyl-2-(9,10-epoxyoctadecanoyl)-sn-glycero-3-phospho-L-serine + H2O = 9,10-epoxyoctadecanoate + 1-octadecanoyl-sn-glycero-3-phosphoserine + H(+)
